dTDP-Rha:alpha-D-Man-(1->3)-alpha-D-Gal diphosphoundecaprenol alpha-1,2-rahmnosyltransferase
Rhea reaction RHEA:66972

Enzyme classification: EC 2.4.1.381, dTDP-Rha:alpha-D-Man-(1->3)-alpha-D-Gal diphosphoundecaprenol alpha-1,2-rahmnosyltransferase
Equation: alpha-D-Man-(1->2)-alpha-D-Man-(1->3)-alpha-D-Gal-di-trans,octa-cis-undecaprenyl diphosphate + dTDP-beta-L-rhamnose = alpha-L-Rha-(1->2)-alpha-D-Man-(1->2)-alpha-D-Man-(1->3)-alpha-D-Gal-di-trans,octa-cis-undecaprenyl diphosphate + dTDP + H(+)
Left side:
- alpha-D-Man-(1->2)-alpha-D-Man-(1->3)-alpha-D-Gal-di-trans,octa-cis-undecaprenyl diphosphate [α-D-mannopyranosyl-(1→2)-α-D-mannopyranosyl-(1→3)-α-D-galactopyranosyl-diphospho-ditrans,octacis-undecaprenol(2−)]: CHEBI:167471; formula C73H120O22P2, charge -2; SMILES CC(C)=CCC/C(C)=C/CC/C(C)=C/CC/C(C)=C\CC/C(C)=C\CC/C(C)=C\CC/C(C)=C\CC/C(C)=C\CC/C(C)=C\CC/C(C)=C\CC/C(C)=C\COP(=O)([O-])OP(=O)([O-])O[C@H]1O[C@H](CO)[C@H](O)[C@H](O[C@H]2O[C@H](CO)[C@@H](O)[C@H](O)[C@@H]2O[C@H]2O[C@H](CO)[C@@H](O)[C@H](O)[C@@H]2O)[C@H]1O
- dTDP-beta-L-rhamnose [dTDP-6-deoxy-β-L-mannose(2−)]: CHEBI:57510; formula C16H24N2O15P2, charge -2; SMILES Cc1cn([C@H]2C[C@H](O)[C@@H](COP(=O)([O-])OP(=O)([O-])O[C@H]3O[C@@H](C)[C@H](O)[C@@H](O)[C@H]3O)O2)c(=O)[nH]c1=O
Right side:
- alpha-L-Rha-(1->2)-alpha-D-Man-(1->2)-alpha-D-Man-(1->3)-alpha-D-Gal-di-trans,octa-cis-undecaprenyl diphosphate [α-L-Rha-(1→2)-α-D-Man-(1→2)-α-D-Man-(1→3)-α-D-Gal-ditrans,octacis-undecaprenyl diphosphate(2−)]: CHEBI:167472; formula C79H130O26P2, charge -2; SMILES CC(C)=CCC/C(C)=C/CC/C(C)=C/CC/C(C)=C\CC/C(C)=C\CC/C(C)=C\CC/C(C)=C\CC/C(C)=C\CC/C(C)=C\CC/C(C)=C\CC/C(C)=C\COP(=O)([O-])OP(=O)([O-])O[C@H]1O[C@H](CO)[C@H](O)[C@H](O[C@H]2O[C@H](CO)[C@@H](O)[C@H](O)[C@@H]2O[C@H]2O[C@H](CO)[C@@H](O)[C@H](O)[C@@H]2O[C@@H]2O[C@@H](C)[C@H](O)[C@@H](O)[C@H]2O)[C@H]1O
- dTDP [dTDP(3−)]: CHEBI:58369; formula C10H13N2O11P2, charge -3; SMILES Cc1cn([C@H]2C[C@H](O)[C@@H](COP(=O)([O-])OP(=O)([O-])[O-])O2)c(=O)[nH]c1=O
- H(+) [hydron]: CHEBI:15378; formula H, charge 1; SMILES [H+]
Reaction SMILES (left to right): CC(C)=CCC/C(C)=C/CC/C(C)=C/CC/C(C)=C\CC/C(C)=C\CC/C(C)=C\CC/C(C)=C\CC/C(C)=C\CC/C(C)=C\CC/C(C)=C\CC/C(C)=C\COP(=O)([O-])OP(=O)([O-])O[C@H]1O[C@H](CO)[C@H](O)[C@H](O[C@H]2O[C@H](CO)[C@@H](O)[C@H](O)[C@@H]2O[C@H]2O[C@H](CO)[C@@H](O)[C@H](O)[C@@H]2O)[C@H]1O.CC1=CN([C@H]2C[C@H](O)[C@@H](COP(=O)([O-])OP(=O)([O-])O[C@H]3O[C@@H](C)[C@H](O)[C@@H](O)[C@H]3O)O2)C(=O)NC1=O>>CC(C)=CCC/C(C)=C/CC/C(C)=C/CC/C(C)=C\CC/C(C)=C\CC/C(C)=C\CC/C(C)=C\CC/C(C)=C\CC/C(C)=C\CC/C(C)=C\CC/C(C)=C\COP(=O)([O-])OP(=O)([O-])O[C@H]1O[C@H](CO)[C@H](O)[C@H](O[C@H]2O[C@H](CO)[C@@H](O)[C@H](O)[C@@H]2O[C@H]2O[C@H](CO)[C@@H](O)[C@H](O)[C@@H]2O[C@@H]2O[C@@H](C)[C@H](O)[C@@H](O)[C@H]2O)[C@H]1O.CC1=CN([C@H]2C[C@H](O)[C@@H](COP(=O)([O-])OP(=O)([O-])[O-])O2)C(=O)NC1=O.[H+]
Status: approved, chemically balanced.
Cross-references: MetaCyc RXN-21848; KEGG R12743

Literature: PMID:7684736
